Metapathway Map of C1 Microbial Metabolism (EAWAG-BBD)

Metapathway Map of C1 Microbial Metabolism

[Graphic Index]

The C1 Metapathway Map is the EAWAG-BBD's first such map. A metapathway map is a pathway map of pathway maps. It is an attempt to graphically organize selected EAWAG-BBD pathways, show how they are related, and how they relate to other pathways not presently in the EAWAG-BBD.

This C1 Metapathway Map shows many of the varied pathways that make up C1 microbial metabolism. KEGG contains a related metapathway map for methane metabolism.

The C1 metabolic cycle is the core of this metapathway map. Click inside this core for more information on this important metabolic cycle. indicates each pathway presently in the EAWAG-BBD. Click each one for further information on a EAWAG-BBD pathway.

[Graphic Index]